Relations of Homo sapiens PLD1 in Recon X, through Pathway Commons
These relations were computed from reaction records, so a cited paper may support only one of the underlying steps.

PLD1 catalyses a step that follows the step catalysed by FASN [PMID 1313850, 1992775, 3085711, 3135804, 7822436, 8240303 and 1 more]; PIP4K2A [PMID 3135804, 9211928, 10231032, 10358929, 11493657]; PIP4K2B [PMID 3135804, 9211928, 10231032, 10358929, 11493657]; PIP4K2C [PMID 3135804, 9211928, 10231032, 10358929, 11493657]; PIP5K1A [PMID 3135804, 9211928, 10231032, 10358929, 11493657]; PIP5K1B [PMID 3135804, 9211928, 10231032, 10358929, 11493657]; PIP5K1C [PMID 3135804, 9211928, 10231032, 10358929, 11493657]; TPTE2 [PMID 3135804, 7556092, 9367831].
PLD1 catalyses a step that precedes the step catalysed by CDS2 [PMID 8530346, 9889000, 11481335, 20359546]; CHDH [PMID 8530346, 11481335, 15321791, 20359546, 23906661]; PIK3C2B [PMID 3135804, 9830063]; PIP4K2A [PMID 3135804, 9211928, 10231032, 10358929, 11493657]; PIP4K2B [PMID 3135804, 9211928, 10231032, 10358929, 11493657]; PIP4K2C [PMID 3135804, 9211928, 10231032, 10358929, 11493657]; PIP5K1A [PMID 3135804, 9211928, 10231032, 10358929, 11493657]; PIP5K1B [PMID 3135804, 9211928, 10231032, 10358929, 11493657]; PIP5K1C [PMID 3135804, 9211928, 10231032, 10358929, 11493657]; TPTE2 [PMID 3135804, 7556092, 9367831].
PLD1 controls consumption of 1,2-diacyl-sn-glycero-3-phosphocholine(1+) [PMID 8530346, 11481335, 20359546]; 1-phosphatidyl-1D-myo-inositol(1-) [PMID 3135804]; L-serine [PMID 11182251]; myo-inositol [PMID 3135804]; phosphatidate(2-) [PMID 3135804, 11182251]; phosphatidyl-L-serine [PMID 11182251].
PLD1 controls production of 1-phosphatidyl-1D-myo-inositol(1-) [PMID 3135804]; L-serine [PMID 11182251]; choline [PMID 1637333, 2123453, 7876145, 8530346, 9140189, 9582313 and 17 more]; myo-inositol [PMID 3135804]; phosphatidate(2-) [PMID 3135804, 8530346, 9582313, 9973503, 10224668, 11182251 and 3 more]; phosphatidyl-L-serine [PMID 11182251].